The NhaA Na+:H+ Antiporter (NhaA) Family (TC 2.A.33)
====================================================

Transporter Classification Database family. Class 2: Electrochemical Potential-driven Transporters; subclass 2.A: Porters (uniporters, symporters, antiporters).

NhaA homologues have been sequenced from numerous bacteria and archaea. Many prokaryotes possess multiple paralogues. These proteins are of 300-700 amino acyl residues in length and possess 10-12 putative or established transmembrane α-helical spanners. The E. coli protein probably functions in the regulation of the internal pH when the external pH is alkaline, and the protein effectively functions as a pH sensor (Gerchman et al., 1993). It also uses the H+ gradient to expel Na+ from the cell. Its activity is highly pH dependent. Only the E. coli protein is functionally and structurally well characterized (Padan et al., 2001; Hunte et al., 2005). Its structure reveals a homeodimer, each subunit consisting of a bundle of 12 tilted transmembrane α-helices (Williams et al., 1999; Williams, 2000; Hunte et al., 2006; Olkhova et al., 2006; Screpanti et al., 2006).

Molecular dynamics simulations of NhaA enabled proposal of an atomically detailed model of antiporter function Arkin et al., 2007). Three conserved aspartates are key to this proposed mechanism: Asp164 (D164) is the Na+-binding site, D163 controls the alternating accessibility of this binding site to the cytoplasm or periplasm, and D133 is crucial for pH regulation. Consistent with experimental stoichiometry, two protons are required to transport a single Na+ ion: D163 protonates to reveal the Na+-binding site to the periplasm, and subsequent protonation of D164 releases Na+ (Arkin et al., 2007; Padan, 2008).

Na+-H+ antiporters are integral membrane proteins that exchange Na+ for H+ across the cytoplasmic membrane and many intracellular membranes. They are essential for Na+, pH, and volume homeostasis, which are processes crucial for cell viability. Accordingly, antiporters are important drug targets in humans and underlie salt resistance in plants. Many Na+-H+ antiporters are tightly regulated by pH. Escherichia coli NhaA, a prototype pH-regulated antiporter, exchanges 2H+ for 1Na+ (or Li+). The NhaA crystal structure has provided insight into the pH-regulated mechanism of antiporter action and revealed transmembrane segments, which are interrupted by extended mid-membrane chains that have since been found with variations in other ion-transport proteins. This novel structural fold creates a delicately balance electrostatic environment in the middle of the membrane, which might be essential for ion binding and translocation.

The generalized transport reaction catalyzed by NhaA is:

Na+ (in) + 2H+ (out) Na+ (out) + 2H+ (in).